# F2R-F2RL1 complex

Organism: Homo sapiens
Source: CORUM
Cell line: COS-7 cells
Purification: bioluminescence resonance energy transfer; coimmunoprecipitation; fluorescence microscopy
Reference: PMID 23476015

Thrombin cleaves the N terminus of PAR1, generating a new N-terminal domain that functions as a tethered ligand that binds intermolecularly to activate PAR2 in trans. PAR1 and PAR2 form a heterodimer that exhibits unique trafficking and signaling behaviors compared with receptor protomers. The PAR1-PAR2 heterodimer displays constitutive internalization that is driven by PAR1 C-terminal tail sorting motifs and is a process that enhances dimer formation. Upon thrombin activation, PAR1-PAR2 dimers co-internalize and recruit beta-arrestins to endosomes. PAR1-PAR2 heterodimers appear to utilize a distinct interface for beta-arrestin interaction compared with receptor protomers. Thrombin-activated PAR1-PAR2 heterodimers enhance beta-arrestin-mediated ERK1/2 activation in the cytoplasm, whereas activated ERK1/2 induced by the thrombin-activated PAR1 protomer redistributes to the nucleus (PMID: 23476015).

Subunits (2):
- F2R (coagulation factor II thrombin receptor): Proteinase-activated receptor 1
- F2RL1 (F2R like trypsin receptor 1): Proteinase-activated receptor 2

Synonyms: PAR1-PAR2 complex
Functions: G protein-coupled receptor signaling pathway; blood coagulation; receptor internalization; ERK1 and ERK2 cascade; thrombin-activated receptor signaling pathway
